Notch Ligands (Notch Ligand [plasma membrane])
Signalling relations curated in SPIKE. Organism: Homo sapiens.

Family with members: DLL1, DLL4, JAG2, JAG1, DLL3